Organism: Homo sapiens
EC: 2.7.11.25
General function: Involved in protein kinase activity
Specific function: Activates the JUN N-terminal pathway
Domains: Pkinase_Tyr (PF07714), SH3_2 (PF07653)

Associated metabolites:
Magnesium; Adenosine triphosphate; ADP

Gene Ontology:
Function: protein serine/threonine kinase activity; protein kinase activity; atp binding; adenyl ribonucleotide binding; adenyl nucleotide binding; nucleoside binding; binding; catalytic activity; purine nucleoside binding; kinase activity; transferase activity, transferring phosphorus-containing groups; transferase activity
Process: protein amino acid phosphorylation; metabolic process; phosphorylation; phosphate metabolic process; phosphorus metabolic process; cellular metabolic process

References:
PMID 19690332, PMID 18691976, PMID 19369195, PMID 17344846, PMID 8536694, PMID 7731697, PMID 8477742

Protein: Mitogen-activated protein kinase kinase kinase 10 (gene MAP3K10, UniProt Q02779, HMDBP01371, locus 19q13.2); also called Mixed lineage kinase 2, Protein kinase MST